Type: chemical
Organism: Homo sapiens

Targets:
[this chemical] down-regulates PI3K (complex) by chemical inhibition. Other
[this chemical] down-regulates PIK3C2B by chemical inhibition. Other
[this chemical] down-regulates PIK3CA by chemical inhibition. Other
[this chemical] down-regulates the activity of PIK3CA by chemical inhibition. PMID 22037378
[this chemical] down-regulates PIK3CB by chemical inhibition. Other
[this chemical] down-regulates PIK3CD by chemical inhibition. Other
[this chemical] down-regulates PIK3CG by chemical inhibition. Other
[this chemical] down-regulates PRKDC by chemical inhibition. Other

Regulator: PI-103
Identifier: CHEBI:90524